Organism: Homo sapiens

Regulation collected from pathway and interaction resources:
1. AKT1 (RAC-alpha serine/threonine-protein kinase) acts on [this gene product] [Adhesome, HINT, PhosphoSite, RLIMS-P, iPTMnet; PMID 17891137, 21750658, 11703924, 11719502, 11782491, 14724586, 14981079, 15378014, 15743831, 16267393, 16652148, 17175165, 17566081, 18071304, 18835652, 19651622, 19691289, 20178741, 20860994, 21722762, 21857030, 22516197, 22673903, 24166499, 25925953, 26506913, 26997273, 27285107, 28273460, 32115406, 33058421]
2. PAK1 (Serine/threonine-protein kinase PAK 1) inhibits (majority of sources) or activates [this gene product] [Adhesome, HINT, HPRD, HPRD-phos, InnateDB, Kinexus, PhosphoPoint, PhosphoSite, REACH, RLIMS-P, SIGNOR, Sparser, Wang, dbPTM, iPTMnet, phosphoELM; PMID 11719502, 14580336, 21481793, 18669648, 19651622, 19691289, 20068231, 11782491, 14981079, 15378014, 17081983, 18071304, 18835652, 19036346, 19165420, 20302846, 22105362, 22567403, 23162742, 25893302, 26555075, 27285107, 27345717, 28090172, 31652973]
3. PAK2 (Serine/threonine-protein kinase PAK 2) inhibits (majority of sources) or activates [this gene product] [HPRD, InnateDB, Kinexus, PhosphoSite, REACH, RLIMS-P, SIGNOR, Sparser, Wang, iPTMnet, phosphoELM; PMID 11719502, 11782491, 14981079, 15378014, 17081983, 18071304, 20302846, 28007610]
4. DCAF1 (DDB1- and CUL4-associated factor 1) inhibits [this gene product] [HINT, HPRD, Lit-BM-17, SIGNOR; PMID 18332868, 21750658, 24912773, 20178741, 26549023]
5. PRKACA (cAMP-dependent protein kinase catalytic subunit alpha) inhibits (majority of sources) or activates [this gene product] [HPRD, Kinexus, NCI-PID, PhosphoSite, SIGNOR, Wang, iPTMnet, phosphoELM; PMID 15378014, 18071304, 17998937]
6. ERBB2 (Receptor tyrosine-protein kinase erbB-2) acts on [this gene product] [HPRD, PhosphoPoint, REACH; PMID 12118253, 25893302]
7. CRBN+CUL4A+DDB1+RBX1 complex inhibits [this gene product] [SIGNOR; PMID 18332868]
8. NEDD4L (E3 ubiquitin-protein ligase NEDD4-like) activates [this gene product] [SIGNOR; PMID 33058421]
9. PPP1CB (Serine/threonine-protein phosphatase PP1-beta catalytic subunit) activates [this gene product] [SIGNOR; PMID 18071304]
10. TNIK (TRAF2 and NCK-interacting protein kinase) activates [this gene product] [REACH, SIGNOR; PMID 33495197]
11. Signalling regulators without a cited paper, each acts on [this gene product]: AKT2, AKT3 [PhosphoSite]; PRKX, PRKY [HPRD, PhosphoSite, phosphoELM]
12. Signalling regulators without a cited paper, each activates [this gene product]: PPP1R14A [Wang]
13. AR (Androgen receptor) induces transcription of [this gene product] [ExTRI, HTRIdb; PMID 16046619, 20610535]
14. hsa-let-7a targets the mRNA of [this gene product] [miR2Disease, miRDeathDB, miRTarBase, miRecords; PMID 18758960, 17220301]
15. hsa-let-7a-3p targets the mRNA of [this gene product] [miRDeathDB; PMID 18758960]
16. Small molecules without a cited paper, each acts on [this gene product]: 176870, 208908, 5291, 6442177, 6918289 [CancerDrugsDB]
17. Phosphorylation at Ser10 by PRKACA [KEA, PhosphoSite, SIGNOR; PMID 18071304]; AKT1 [PhosphoSite]; AKT2 [PhosphoSite]; AKT3 [PhosphoSite]
18. Phosphorylation at Ser13 by TNIK [REACH, SIGNOR; PMID 33495197]
19. Phosphorylation at Thr230 by AKT1 [PhosphoSite]
20. Phosphorylation at Thr272 by TNIK [REACH, SIGNOR; PMID 33495197]
21. Phosphorylation at Ser315 by TNIK [REACH, SIGNOR; PMID 33495197]; AKT1 [PhosphoSite, RLIMS-P; PMID 17891137]
22. Ubiquitination at Lys396 by NEDD4L [SIGNOR; PMID 33058421]
23. Phosphorylation at Ser435 by PAK1 [HPRD, KEA; PMID 11719502, 18669648, 19651622, 19691289, 20068231, 11782491, 14981079, 15378014, 17081983]; PAK2 [KEA; PMID 11719502, 11782491, 14981079, 15378014, 17081983]
24. Phosphorylation at Ser476 by PAK1 [HPRD, KEA; PMID 11719502, 18669648, 19651622, 19691289, 20068231, 11782491, 14981079, 15378014, 17081983]; PAK2 [KEA; PMID 11719502, 11782491, 14981079, 15378014, 17081983]
25. Phosphorylation at Ser477 by PAK1 [HPRD, KEA; PMID 11719502, 18669648, 19651622, 19691289, 20068231, 11782491, 14981079, 15378014, 17081983]; PAK2 [KEA; PMID 11719502, 11782491, 14981079, 15378014, 17081983]
26. Dephosphorylation at Ser518 by PPP1CB [SIGNOR; PMID 18071304]
27. Phosphorylation at Ser518 by PAK1 [HPRD, KEA, PhosphoSite, REACH, RLIMS-P, SIGNOR, Sparser, dbPTM, phosphoELM; PMID 11719502, 18669648, 19651622, 19691289, 20068231, 11782491, 14981079, 15378014, 17081983, 18071304, 18835652, 19036346, 19165420, 20302846, 22105362, 22567403, 23162742, 25893302, 26555075, 27285107, 27345717, 28090172, 31652973]; PAK2 [HPRD, KEA, PhosphoSite, REACH, RLIMS-P, SIGNOR, Sparser, phosphoELM; PMID 11719502, 11782491, 14981079, 15378014, 17081983, 18071304, 20302846, 28007610]; PRKACA [HPRD, KEA, NCI-PID, PhosphoSite, SIGNOR, phosphoELM; PMID 15378014, 17998937, 18071304]; PPP1CB [SIGNOR; PMID 18071304]; AKT1 [PhosphoSite]; PRKX [HPRD, PhosphoSite, phosphoELM]; PRKY [HPRD, PhosphoSite, phosphoELM]
28. Phosphorylation at Thr576 by TNIK [REACH, SIGNOR; PMID 33495197]
29. Binding partners, no direction known: AMOTL2 [HINT, HuRI; PMID 21481793, 24255178, 33961781]; CAV1 [Adhesome, Wang; PMID 16405917]; CD44 [HINT, HPRD, SPIKE; PMID 19351837, 12356905, 16189514]; EZR [Adhesome, HINT, HPRD, Lit-BM-17, SPIKE, Wang; PMID 10036239, 11070492, 17891137, 16189514]; GTPBP4 [IntAct, Lit-BM-17, SPIKE; PMID 17210637]; ITGB1 [Adhesome, HPRD; PMID 12118253, 9858254]; MED28 [Lit-BM-17, SPIKE; PMID 15467741]; MSN [Adhesome, Wang; PMID 10567424]; [this gene product] [BioGRID, HINT, HPRD, Lit-BM-17; PMID 11856822, 22012890, 24012335, 26045165, 29626191, 9703963, 15467741]; NHERF1 [BioGRID, HINT, HPRD, InnateDB, Lit-BM-17, SPIKE; PMID 9430655, 15161943, 15467741, 15467753, 26045165]; PXN [Adhesome, HPRD, Wang; PMID 12118253]; SDCBP [Adhesome, CA1, Cui2007, HPRD, Lit-BM-17, Wang; PMID 11432873, 11891216]; SGSM3 [HPRD, Lit-BM-17; PMID 15541357]; SPTBN1 [HINT, HPRD, IntAct, Lit-BM-17; PMID 11535133, 9537418, 11779178]; TARBP2 [HPRD, SPIKE; PMID 15123692, 16189514]

Intercellular roles and location: intracellular, intracellular intercellular related, transmembrane, transmembrane predicted
SIGNOR pathways: Hippo Signaling

Target: NF2
Identifier: P35240
Protein name: Merlin